KDM6A
Type: protein
Organism: Homo sapiens
Identifier: O15550
Protein name: Lysine-specific demethylase 6A

Curated causal relations that act on it:
MLL2 complex (complex: KMT2D, MLL/SET subcomplex) stabilizes KDM6A by binding.
  Evidence (PMID 28669924; Homo sapiens): KMT2D associates with WRAD (WDR5, RbBP5, ASH2L, and DPY30), NCOA6, PTIP, PA1, and H3K27 demethylase UTX in one protein complex. It acts as a scaffold protein within the complex and is responsible for maintaining the stability of UTX. UTX is the complex's H3K27 demethylase.

2-oxoglutarate(2-) (small molecule) up-regulates the activity of KDM6A by chemical activation.
  Evidence (PMID 29981745): Histone lysine demethylases (KDMs) are 2-oxoglutarate-dependent dioxygenases (2-OGDDs) that regulate gene expression by altering chromatin structure.  2-OG is a central intermediate of the Krebs cycle, where it is produced by isocitrate dehydrogenase (IDH) isoenzymes 2 and 3.